Reaction: diphosphate (MNXM11) + (1R,2R,3R)-prephytoene diphosphate (MNXM1363927) = 2 (2E,6E,10E)-geranylgeranyl diphosphate (MNXM728266)
Mass and charge balanced.

The same reaction in each source database:
- KEGG: 2 Geranylgeranyl diphosphate <=> Diphosphate + Prephytoene diphosphate
- Rhea: 2 (2E,6E,10E)-geranylgeranyl diphosphate = (1R,2R,3R)-prephytoene diphosphate + diphosphate
- VMH: 2 2-trans,6-trans,10-trans-geranylgeranyl diphosphate(3-) => Diphosphate + Prephytoene diphosphate

Names: geranylgeranyl-diphosphate:geranylgeranyl-diphosphate geranylgeranyltransferase (prephytoene-diphosphate-forming); lycopaoctaene synthase; 15-cis-phytoene synthase
EC numbers: 2.5.1.148 (lycopaoctaene synthase); 2.5.1.32 (15-cis-phytoene synthase)
Source identifiers: KEGG R02065, Rhea 22296, VMH GGT
MetaNetX MNXR146007
